hexanal (cpd15611) in ModelSEED biochemistry

formula C6H12O, charge 0, mass 100.0; SMILES CCCCCC=O; InChIKey JARKCYVAAOWBJS-UHFFFAOYSA-N

Synonyms: 1-Hexanal; 1-hexanal; Aldehyde C-6; C6 aldehyde; Caproaldehyde; Caproic aldehyde; Hexaldehyde; Hexan-1-al

MetaCyc HEXANAL; ChEBI 88528

Formed in:
- O2 + FMNH2 + hexanesulfonate => H2O + FMN + Sulfite + hexanal (rxn10067)
- NAD + hexanol <=> NADH + H+ + hexanal (rxn19093, EC 1.1.1.-)
- 13(S)-HPODE => 12-Oxo-9(Z)-dodecenoic acid + hexanal (rxn19911)
- NADP + H+ + 3-Hexenol <=> NADPH + hexanal (rxn35748, EC 1.1.1.71)
- NAD + H+ + 3-Hexenol <=> NADH + hexanal (rxn35749, EC 1.1.1.71)
- NADP + hexanol <=> NADPH + H+ + hexanal (rxn36321, EC 1.1.1.71)
- NADP + H+ + trans-2-hexenol <=> NADPH + hexanal (rxn36322, EC 1.1.1.71)
- NAD + H+ + trans-2-hexenol <=> NADH + hexanal (rxn36323, EC 1.1.1.71)
- NADPH + H+ + Leaf aldehyde => NADP + hexanal (rxn37089, EC 1.3.1.74)
- NADH + H+ + Leaf aldehyde => NAD + hexanal (rxn37090, EC 1.3.1.74)
- O2 + 2-Oxoglutarate + hexyl sulfate => CO2 + Succinate + Sulfate + H+ + hexanal (rxn55932)
- ATP + NADPH + H+ + Hexanoate <=> NADP + PPi + AMP + hexanal (rxn56628)
Consumed in:
- H2O + NAD + hexanal => NADH + 2 H+ + Hexanoate (rxn09973, EC 1.2.1.5)
- CoA + hexanal + NAD-P-OR-NOP <=> H+ + Hexanoyl-CoA + NADH-P-OR-NOP (rxn23006, EC 1.2.1.-)
- H2O + NADP + hexanal => NADPH + 2 H+ + Hexanoate (rxn36648, EC 1.2.1.5)
- NADP + CoA + hexanal <=> NADPH + H+ + Hexanoyl-CoA (rxn37162, EC 1.2.1.-)
- NAD + CoA + hexanal <=> NADH + H+ + Hexanoyl-CoA (rxn37163, EC 1.2.1.-)
- H2O + O2 + hexanal => H2O2 + H+ + Hexanoate (rxn54582)